Organism: Methanosarcina mazei (strain ATCC BAA-159 / DSM 3647 / Goe1 / Go1 / JCM 11833 / OCM 88) (Methanosarcina frisia)

Member: 3-methyl-D-ornithine--L-lysine ligase, gene pylC (MM_1443), UniProt Q8PWY3, EC 6.3.2.59
  (3R)-3-methyl-D-ornithine + L-lysine + ATP => (3R)-3-methyl-D-ornithyl-N(6)-L-lysine + ADP + phosphate + H(+) [RHEA:32763] PMID:21525873
  Cofactors: Mg(2+)
  Function: Is required for the biosynthesis of pyrrolysine (PubMed:21525873). Catalyzes the ATP-dependent ligation between (3R)-3-methyl-D-ornithine and L-lysine, leading to (3R)-3-methyl-D-ornithyl-N6-L-lysine (PubMed:21525873). Is also involved in the synthesis of pyrroline-carboxy-lysine (Pcl), a demethylated form of pyrrolysine that is generated by the pyrrolysine biosynthetic enzymes when the growth media is supplemented with D-ornithine (PubMed:21525873).
  Evidence for the pathway: curator inference (PMID:21525873)

Pathway: L-pyrrolysine biosynthesis (amino-acid biosynthesis) in Methanosarcina mazei (strain ATCC BAA-159 / DSM 3647 / Goe1 / Go1 / JCM 11833 / OCM 88) (Methanosarcina frisia).
